One subsystem of iECH74115_1262, a genome-scale metabolic model of Escherichia coli O157:H7 str. EC4115: 10 reactions and 13 genes.

1. Alanine racemase, EC 5.1.1.1
   L-Alanine <=> D-Alanine  (cytosol)
   Genes: alr1 or alr2

2. D-Amino acid dehydrogenase, EC 1.4.99.1
   D-Alanine + FAD + H2O => FADH2 + Ammonium + Pyruvate  (cytosol)
   Genes: dadA

3. L-alanine transaminase, EC 2.6.1.2
   2-Oxoglutarate + L-Alanine <=> L-Glutamate + Pyruvate  (cytosol)
   Genes: ECH74115_3429 or ECH74115_3611

4. Aspartate transaminase, EC 2.6.1.1
   2-Oxoglutarate + L-Aspartate <=> L-Glutamate + Oxaloacetate  (cytosol)
   Genes: aspC

5. L-asparaginase, EC 3.5.1.38, 3.5.5.4, 3.5.1.1
   L-Asparagine + H2O => L-Aspartate + Ammonium  (periplasm)
   Genes: ansB

6. Valine-pyruvate aminotransferase, EC 2.6.1.66
   3-Methyl-2-oxobutanoate + L-Alanine => Pyruvate + L-Valine  (cytosol)
   Genes: avtA

7. L-asparaginase, EC 3.5.1.38, 3.5.5.4, 3.5.1.1
   L-Asparagine + H2O => L-Aspartate + Ammonium  (cytosol)
   Genes: ansA or iaaA

8. Asparagine synthase (glutamine-hydrolysing), EC 6.3.5.4
   L-Aspartate + ATP + L-Glutamine + H2O => AMP + L-Asparagine + L-Glutamate + H+ + Diphosphate  (cytosol)
   Genes: asnB

9. Asparagine synthetase, EC 6.3.1.1, 6.3.5.4
   L-Aspartate + ATP + Ammonium => AMP + L-Asparagine + H+ + Diphosphate  (cytosol)
   Genes: asnA

10. L-aspartase, EC 4.3.1.1
   L-Aspartate => Fumarate + Ammonium  (cytosol)
   Genes: aspA

Genes: alr1, alr2, ECH74115_3429, ECH74115_3611, ansA, iaaA, ansB, asnB, asnA, aspA, aspC, dadA, avtA

Subsystem: Alanine and Aspartate Metabolism